ITGB3: innate immunity interactions
Curated in InnateDB. Organism: Homo sapiens.

ITGB3 physically associate with VIM (physical association). anti bait coimmunoprecipitation, platelet, peripheral blood, PMID 18840708
ITGB3 physically associates with PRKCB (physical association). anti bait coimmunoprecipitation, platelet, peripheral blood, PMID 18840708
PLA2G4A forms a complex with ITGA2::ITGB3 (complex assembly; ITGA2 DNA). pull down, PMID 18840708
PLA2G4A forms a complex with ITGAV::ITGB3 (complex assembly). surface plasmon resonance, PMID 18635536
PLA2G4A physically associates with ITGB3 (physical association). anti bait coimmunoprecipitation, platelet, peripheral blood, PMID 18840708
TLN1 forms a complex with ITGA2::ITGB3 (complex assembly; ITGA2 DNA). pull down, PMID 18840708